Curated chemical-gene interactions, Comparative Toxicogenomics Database
Organism: Rattus norvegicus

The compound results in increased expression of mRNA:
- Hk2, Ppargc1a (PMID 17516843)
- Cav3 (PMID 15725944)
- Fos (PMID 9650640)
- Serpine1 (PMID 15961275)

The compound results in increased activity of protein:
- Trpv3, Trpv4 (PMID 21726418)
- Cftr (PMID 15389550)
- Kcnn3 (PMID 15634793)

The compound results in increased expression of protein:
- Calca (PMID 2470235)
- Sirt1 (PMID 17581637)
- Tnfrsf4 (PMID 9766631)

The compound results in increased secretion of protein:
- Sftpb, Sftpc (PMID 11704537)
- Hexb (PMID 14499669)

The compound results in increased phosphorylation of protein:
- Drd3 (PMID 19217379)
- Myl9 (PMID 19233221)

The compound results in decreased expression of mRNA:
- Adm (PMID 11470465)

The compound results in decreased phosphorylation of protein:
- Mapt (PMID 9200503)

The compound affects the localization of protein:
- Nfatc3 (PMID 15799720)

The compound results in increased localization of protein:
- Nfatc4 (PMID 16849427)

Interactions in context:
- the compound promotes the reaction [CAMK2A protein binds to ACTN1 protein] (PMID 19217379)
- the compound inhibits the reaction [MAP2K1 protein results in increased expression of CALCA mRNA] (PMID 12574409)
- [the compound co-treated with CAMK2A protein] inhibits the reaction [DRD3 protein promotes the reaction [Dopamine results in increased phosphorylation of MAPK1 protein]] (PMID 19217379)
- the compound promotes the reaction [CAMK2A protein binds to CDK5R1 protein] (PMID 19217379)
- the compound promotes the reaction [CAMK2A protein binds to DRD3 protein] (PMID 19217379)
- the compound promotes the reaction [CAMK2A protein binds to GRIN2B protein] (PMID 19217379)
- the compound promotes the reaction [CAMK2A protein modified form binds to DRD3 protein] (PMID 19217379)
- KN 93 inhibits the reaction [the compound promotes the reaction [CAMK2A protein binds to DRD3 protein]] (PMID 19217379)
- KN 93 inhibits the reaction [the compound promotes the reaction [CAMK2A protein modified form binds to DRD3 protein]] (PMID 19217379)
- the compound inhibits the reaction [[3,4,4a,10b-tetrahydro-4-propyl-2H,5H-(1)benzopyrano(4,3-b)-1,4-oxazin-9-ol results in increased activity of DRD3 protein] which results in increased phosphorylation of MAPK1 protein] (PMID 19217379)
- KN 93 inhibits the reaction [the compound results in increased phosphorylation of DRD3 protein] (PMID 19217379)
- 1,2-bis(2-aminophenoxy)ethane-N,N,N',N'-tetraacetic acid inhibits the reaction [the compound results in increased expression of FOS mRNA] (PMID 9650640)
- Cyclosporine inhibits the reaction [the compound results in increased secretion of HEXB protein] (PMID 14499669)
- KN 93 inhibits the reaction [the compound results in increased secretion of HEXB protein] (PMID 14499669)
- ML 7 inhibits the reaction [the compound results in increased secretion of HEXB protein] (PMID 14499669)
- N-(4-aminobutyl)-5-chloro-2-naphthalenesulfonamide inhibits the reaction [the compound results in increased secretion of HEXB protein] (PMID 14499669)
- benzamide inhibits the reaction [[the compound co-treated with Tetradecanoylphorbol Acetate] results in increased expression of IFNG mRNA] (PMID 12411406)
- [the compound co-treated with Tetradecanoylphorbol Acetate] results in increased expression of IFNG mRNA (PMID 12411406)
- phenanthridone inhibits the reaction [[the compound co-treated with Tetradecanoylphorbol Acetate] results in increased expression of IFNG mRNA] (PMID 12411406)
- [Tetradecanoylphorbol Acetate co-treated with the compound] results in increased expression of IL10 mRNA (PMID 12884291)
- benzamide inhibits the reaction [[the compound co-treated with Tetradecanoylphorbol Acetate] results in increased expression of IL2 mRNA] (PMID 12411406)
- [the compound co-treated with Tetradecanoylphorbol Acetate] results in increased expression of IL2 mRNA (PMID 12411406)
- phenanthridone inhibits the reaction [[the compound co-treated with Tetradecanoylphorbol Acetate] results in increased expression of IL2 mRNA] (PMID 12411406)
- [the compound co-treated with Tetradecanoylphorbol Acetate] results in increased expression of IL2RA protein (PMID 9766631)
- Cyclosporine inhibits the reaction [IL4 protein promotes the reaction [the compound results in increased expression of TNFRSF4 protein]] (PMID 9766631)
- IL4 protein promotes the reaction [the compound results in increased expression of TNFRSF4 protein] (PMID 9766631)
- Staurosporine inhibits the reaction [IL4 protein promotes the reaction [the compound results in increased expression of TNFRSF4 protein]] (PMID 9766631)
- [Tetradecanoylphorbol Acetate co-treated with the compound] results in increased expression of IL4 mRNA (PMID 12884291)
- [Tetradecanoylphorbol Acetate co-treated with the compound] results in increased expression of IL5 mRNA (PMID 12884291)
- [Tetradecanoylphorbol Acetate co-treated with the compound] results in increased expression of IL6 mRNA (PMID 12884291)
- Apamin inhibits the reaction [[the compound results in increased activity of KCNN3 protein] which results in increased import of Thallium] (PMID 15634793)
- [the compound results in increased activity of KCNN3 protein] which results in increased import of Thallium (PMID 15634793)
- the compound results in increased phosphorylation of and results in increased activity of MAPK1 protein (PMID 16877402)
- the compound results in increased phosphorylation of and results in increased activity of MAPK3 protein (PMID 16877402)
- Okadaic Acid inhibits the reaction [the compound results in decreased phosphorylation of MAPT protein] (PMID 9200503)
- Trifluoperazine inhibits the reaction [the compound results in increased phosphorylation of MYL9 protein] (PMID 19233221)
- NCS1 protein results in increased susceptibility to the compound (PMID 12471042)
- PLCB1 protein promotes the reaction [the compound results in increased abundance of Inositol Phosphates] (PMID 11377826)
- Cyclosporine inhibits the reaction [the compound results in increased expression of PPARGC1A mRNA] (PMID 17516843)
- KN 62 affects the reaction [the compound results in increased expression of PPARGC1A mRNA] (PMID 17516843)
- the compound results in increased phosphorylation of and results in increased activity of PTK2B protein (PMID 16877402)
- [Tetradecanoylphorbol Acetate co-treated with the compound] results in increased expression of RT1-DA protein (PMID 9536116)
- [the compound co-treated with Tetradecanoylphorbol Acetate] results in increased expression of TFRC protein (PMID 9766631)
- benzamide inhibits the reaction [[the compound co-treated with Tetradecanoylphorbol Acetate] results in increased expression of TNF mRNA] (PMID 12411406)
- [the compound co-treated with Tetradecanoylphorbol Acetate] results in increased expression of TNF mRNA (PMID 12411406)
- phenanthridone inhibits the reaction [[the compound co-treated with Tetradecanoylphorbol Acetate] results in increased expression of TNF mRNA] (PMID 12411406)
- Cyclosporine inhibits the reaction [the compound promotes the reaction [Tetradecanoylphorbol Acetate results in increased expression of TNFRSF4 protein]] (PMID 9766631)
- Cyclosporine inhibits the reaction [the compound results in increased expression of TNFRSF4 protein] (PMID 9766631)
- the compound promotes the reaction [Tetradecanoylphorbol Acetate results in increased expression of TNFRSF4 protein] (PMID 9766631)
- Staurosporine inhibits the reaction [the compound promotes the reaction [Tetradecanoylphorbol Acetate results in increased expression of TNFRSF4 protein]] (PMID 9766631)
- the compound inhibits the reaction [Calcium Chloride results in increased activity of TRPV1 protein] (PMID 19553475)
- the compound inhibits the reaction [resiniferatoxin affects the reaction [[Sodium Chloride co-treated with benzamil] results in increased activity of TRPV1 protein]] (PMID 19553475)

Effects on cell and tissue processes:
- the compound results in increased caveola assembly, in Myocytes, Cardiac, Caveolae, Cells, Cultured (PMID 15725944)
- the compound inhibits the reaction [Calcium deficiency results in decreased glucose import across plasma membrane], in Liver, Epithelial Cells, Cell Line (PMID 10970766)
- [bisphenol A co-treated with the compound] results in increased hydrogen peroxide biosynthetic process, in Thyroid Epithelial Cells, Cell Line (PMID 30352396)
- the compound results in decreased regulation of cell size, in Fetus, Lung, Epithelial Cells (PMID 8661497)

Compound: Ionomycin (MeSH D015759)
